One subsystem of OptFlux repository model iCY1106, a genome-scale metabolic model of an organism that the file does not name: 1 reaction and 1 gene.

- H+ + NADPH + D-ribose <=> NADP+ + ribitol in the cytoplasm. D-Ribose reductase (EC 1.1.1.21), encoded by MA-067-191.

Subsystem: Carbohydrate Metabolism:Pentose and glucuronate interconversions (Ribose)